1,2-Dichloroethane
KEGG compound C06752
Also called: Ethylene dichloride; Glycol dichloride; Dutch liquid

## Properties
- Formula: C2H4Cl2
- Exact mass: 97.9690
- Mol weight: 98.96

## Reactions
- 1,2-Dichloroethane + H2O <=> 2-Chloroethanol + Hydrochloric acid (R05284, EC 3.8.1.5)

## Pathways
- Chloroalkane and chloroalkene degradation (map00625)
- Metabolic pathways (map01100)
- Microbial metabolism in diverse environments (map01120)
- Chemical carcinogenesis - DNA adducts (map05204)

## Networks
- DNA adduct formation (cancer) (nt06250)

## Cross-references
- CAS: 107-06-2
- PubChem: 8973
- PDB-CCD: DCE[PDBj]
- NIKKAJI: J4.049E
